Reaction: L-threonine [side 1] + L-ornithine [side 2] = L-threonine [side 2] + L-ornithine [side 1]
Mass and charge balanced. Transport between compartments.
Compounds:
- L-threonine (MNXM142; chebi:57926), C4H9NO3, charge 0, SMILES C[C@@H](O)[C@H]([NH3+])C(=O)[O-]
- L-ornithine (MNXM741175; chebi:46911), C5H13N2O2, charge 1, SMILES [NH3+]CCC[C@H]([NH3+])C(=O)[O-]

The same reaction in each source database:
- BiGG: Ornithine [cytosol] + L-Threonine [extracellular] = L-Threonine [cytosol] + Ornithine [extracellular]
- VMH: L-threonine [cytosol] + Ornithine [extracellular] => Ornithine [cytosol] + L-threonine [extracellular]

Names: Amino Acid-Polyamine-Organocation (APC)
EC numbers: 2.A.3.8.15
Source identifiers: BiGG r2037, VMH r2037
MetaNetX MNXR105946
